IL7R
Organism: Homo sapiens
Protein name: Interleukin-7 receptor subunit alpha

Ligands in cell-cell communication lists:
IL7 (Interleukin-7): listed by Baccin 2019 (via LIANA), CellCall (via LIANA), CellTalkDB, ConnectomeDB2025, EMBRACE (via LIANA), Guide to Pharmacology (via LIANA), HPMR (via LIANA), Kirouac 2010 (via LIANA), LRdb, NicheNet v1, NicheNet v2, OmniPath ligrecextra, Pavlicev 2017, Qiao 2014, Ramilowski 2015, connectomeDB2020, iTALK; secreted ligand; literature supported; stimulation; cytokine; PMID 11858939, 7522165, 10390077, 19141282, 8266077, 20089933, 2317865, 1558969, 8409434, 8204885, 17145710, 8128231, 23331499
TSLP (Thymic stromal lymphopoietin): listed by Baccin 2019 (via LIANA), CellCall (via LIANA), CellTalkDB, ConnectomeDB2025, EMBRACE (via LIANA), Guide to Pharmacology (via LIANA), LRdb, NicheNet v1, NicheNet v2, OmniPath ligrecextra, Qiao 2014, Ramilowski 2015, connectomeDB2020, iTALK; secreted ligand; literature supported; stimulation; PMID 11418668, 28368013, 10881176, 10974032
PPBP (Platelet basic protein): listed by NicheNet v1, Qiao 2014; predicted
TTR (Transthyretin): listed by NicheNet v1, Qiao 2014; predicted
APOA1 (Apolipoprotein A-I): listed by NicheNet v1; predicted
CALR (Calreticulin): listed by NicheNet v1; predicted
CRLF2 (Cytokine receptor-like factor 2): listed by NicheNet v1; predicted
GSTP1 (Glutathione S-transferase P): listed by NicheNet v1; predicted
Glycerol: listed by MetaLinksDB; metabolite binding; score 800
KIT (Mast/stem cell growth factor receptor Kit): listed by Cellinker (via LIANA)
L-Fucose: listed by MetaLinksDB; metabolite binding; score 800
Sulfate: listed by MetaLinksDB; metabolite binding; score 800
TF (Serotransferrin): listed by NicheNet v1; predicted
interleukin 7 (IL7): listed by Kirouac 2010